Reaction: Fluorobenzene + NADH + H+ + Oxygen <=> 1-Fluorocyclohexadiene-cis,cis-1,2-diol + NAD+
KEGG reaction R08104

Equation:
Fluorobenzene + NADH + H+ + Oxygen <=> 1-Fluorocyclohexadiene-cis,cis-1,2-diol + NAD+

Compounds:
NAD+ (C00003, C21H28N7O14P2)
NADH (C00004, C21H29N7O14P2)
Oxygen (C00007, O2)
H+ (C00080, H)
Fluorobenzene (C11272, C6H5F)
1-Fluorocyclohexadiene-cis,cis-1,2-diol (C16484, C6H7FO2)

Substrate-product pairs:
NAD+ / NADH (RC00001)
Fluorobenzene / 1-Fluorocyclohexadiene-cis,cis-1,2-diol (RC02045)

Pathways:
Fluorobenzoate degradation (map00364)
Microbial metabolism in diverse environments (map01120)

Enzymes:
(EC 1.14.12.-)

Comment:
fluorobenzene dioxygenase
